Ortholog: sperm-associated antigen 1
KEGG ortholog K19870
Symbol: SPAG1

[Diseases]
Primary ciliary dyskinesia (H00564)

[Functional classification]
KEGG Orthology (KO) > Brite Hierarchies > Protein families: signaling and cellular processes > Cilium and associated proteins
KEGG Orthology (KO) > Brite Hierarchies > Protein families: signaling and cellular processes > Cytoskeleton proteins
Cilium and associated proteins > Motile cilia and associated proteins > Dynein assembly factors
Cytoskeleton proteins > Eukaryotic cytoskeleton proteins > Microtubules > Tubulin-binding proteins > Dyneins > Dynein-related proteins

[Genes in model organisms]
Homo sapiens (human): SPAG1
Mus musculus (house mouse): Spag1
Drosophila melanogaster (fruit fly): Spag1
Rattus norvegicus (rat): Spag1
Danio rerio (zebrafish): spag1a, spag1b

[References]
Lin W et al. Expression and function of the HSD-3.8 gene encoding a testis-specific protein. Mol Hum Reprod 7:811-8 (2001) PMID:11517287
